Organism: Homo sapiens
Source: CORUM
Cell line: human embryonic kidney 293T cells
Purification: anti tag coimmunoprecipitation
Reference: PMID 18799622

Subunits (2):
- VPS41 (VPS41 subunit of HOPS complex): Vacuolar protein sorting-associated protein 41 homolog
- HOOK1 (hook microtubule tethering protein 1): Protein Hook homolog 1

Complex: Hook1-Vps41 complex
FTS and Hook proteins associate with class B and class C components of the HOPS complex.
Functions: endosomal transport
